EC 7.1.2.2, H+-transporting two-sector ATPase (SABIO-RK enzyme)
Other names: ATP synthase; F1-ATPase; FoF1-ATPase; ATP phosphohydrolase (H+-transporting); H+-transporting ATPase; mitochondrial ATPase; coupling factors (F0, F1 and CF1); chloroplast ATPase; bacterial Ca2+/Mg2+ ATPase
Class: Translocases > Catalysing the translocation of hydrons > Linked to the hydrolysis of a nucleoside triphosphate

Reactions measured:
- ATP + H2O <-> ADP + Phosphate